MNXR163992: 2-alkyl-3-oxoalkanoate reductase

Reaction: H(+) (MNXM1) + NADPH (MNXM738702) + an (2R)-2-alkyl-3-oxoalkanoate (MNXM743805) = NADP(+) (MNXM5) + a (2R,3S)-2-alkyl-3-hydroxyalkanoate (MNXM743735)
Mass and charge balanced.
Compounds:
- H(+) (MNXM1; mnx:PROTON), H, charge 1, SMILES [H+]
- NADPH (MNXM738702; chebi:57783), C21H26N7O17P3, charge -4, SMILES NC(=O)C1=CN([C@@H]2O[C@H](COP(=O)([O-])OP(=O)([O-])OC[C@H]3O[C@@H](N4C=NC5=C4N=CN=C5N)[C@H](OP(=O)([O-])[O-])[C@@H]3O)[C@@H](O)[C@H]2O)C=CC1
- an (2R)-2-alkyl-3-oxoalkanoate (MNXM743805; metacycM:CPD-19853), C3HO3*2, charge -1, SMILES [*]C(=O)[C@@H]([*])C(=O)[O-]
- NADP(+) (MNXM5; chebi:58349), C21H25N7O17P3, charge -3, SMILES NC(=O)C1=CC=C[N+]([C@@H]2O[C@H](COP(=O)([O-])OP(=O)([O-])OC[C@H]3O[C@@H](N4C=NC5=C4N=CN=C5N)[C@H](OP(=O)([O-])[O-])[C@@H]3O)[C@@H](O)[C@H]2O)=C1
- a (2R,3S)-2-alkyl-3-hydroxyalkanoate (MNXM743735; metacycM:2-Alkyl-3-hydroxy-fatty-acids), C3H3O3*2, charge -1, SMILES [*][C@H](O)[C@@H]([*])C(=O)[O-]
EC numbers: 1.1.1.412 (2-alkyl-3-oxoalkanoate reductase)

The same reaction in each source database:
- MetaCyc RXN-18556: a (2R,3S)-2-alkyl-3-hydroxyalkanoate + NADP+ <= an (2R)-2-alkyl-3-oxoalkanoate + NADPH + H+
